L-proline biosynthesis in Salmonella gallinarum (strain 287/91 / NCTC 13346)

Class: Amino-acid biosynthesis

Sub-pathway: L-glutamate 5-semialdehyde from L-glutamate
Step 1 of 2: Glutamate 5-kinase, gene proB (SG0332), UniProt B5R5R8, EC 2.7.2.11
  L-glutamate + ATP = L-glutamyl 5-phosphate + ADP [RHEA:14877]
  Location: Cytoplasm
  Function: Catalyzes the transfer of a phosphate group to glutamate to form L-glutamate 5-phosphate.
  Evidence for the pathway: by sequence model
Step 2 of 2: Gamma-glutamyl phosphate reductase, gene proA (SG0333), UniProt B5R5R9, EC 1.2.1.41
  L-glutamate 5-semialdehyde + phosphate + NADP(+) = L-glutamyl 5-phosphate + NADPH + H(+) [RHEA:19541]
  Location: Cytoplasm
  Function: Catalyzes the NADPH-dependent reduction of L-glutamate 5-phosphate into L-glutamate 5-semialdehyde and phosphate. The product spontaneously undergoes cyclization to form 1-pyrroline-5-carboxylate.
  Evidence for the pathway: by sequence model
